MNXR173215: D-Glucuronolactone lactonohydrolase

Reaction: D-glucurono-3,6-lactone + H2O = H(+) + beta-D-glucuronate
Mass and charge balanced.
Compounds:
- D-glucurono-3,6-lactone (MNXM1105901; chebi:18268), C6H8O6, charge 0, SMILES O=C[C@H](O)[C@H]1OC(=O)[C@@H](O)[C@H]1O
- H2O (WATER; mnx:WATER), H2O, charge 0, SMILES [H]O[H]
- H(+) (MNXM1; mnx:PROTON), H, charge 1, SMILES [H+]
- beta-D-glucuronate (MNXM728682; chebi:85313), C6H9O7, charge -1, SMILES O=C([O-])[C@H]1O[C@@H](O)[C@H](O)[C@@H](O)[C@@H]1O
EC numbers: 3.1.1.19 (uronolactonase)

The same reaction in each source database:
- ModelSEED rxn15214 (D-Glucuronolactone lactonohydrolase; R01483): H2O + Glucurone = H+ + beta-D-Glucuronic acid
